PTPN12: innate immunity interactions
Curated in InnateDB. Organism: Homo sapiens.

- APP physically associates with PTPN12 (physical association). protein array, PMID 21832049